Curated chemical-gene interactions, Comparative Toxicogenomics Database
Organism: Homo sapiens

Interactions in context:
- CYP1A2 protein results in increased metabolism of the compound (PMID 12569440, 22634058, 23669205)
- [CYP1A2 protein results in increased metabolism of the compound] which results in increased chemical synthesis of the compound (PMID 23669205, 23850985)
- CYP1A2 protein results in increased oxidation of the compound (PMID 21964418)
- furafylline inhibits the reaction [CYP1A2 protein results in increased metabolism of the compound] (PMID 12569440)
- furafylline inhibits the reaction [[CYP1A2 protein results in increased metabolism of the compound] which results in increased chemical synthesis of the compound] (PMID 23850985)
- perfluorooctane sulfonic acid inhibits the reaction [CYP1A2 protein results in increased oxidation of the compound] (PMID 21964418)

Compound: Oxazines (MeSH D010078)
